RCTR2 (cpd48198) in ModelSEED biochemistry

formula C27H39N2O7S, charge -1, mass 535.674; SMILES CC/C=C\C[C@H](O)/C=C/C=C\C=C\C=C\[C@@H](SC[C@H]([NH3+])C(=O)NCC(=O)[O-])[C@@H](O)C/C=C\CCC(=O)[O-]; InChIKey RJHKUGKYEOVVKD-ODERTVPDSA-M

Synonyms: (4Z,7S,8R,9E,11E,13Z,15E,17S,19Z)-8-cysteinylglycinyl-7,17-dihydroxy-docosahex-4,9,11,13,15,19-enoate; resolvin-conjugate in tissue regeneration 2

MetaCyc CPD-25494

Formed in:
- Amino-Acids-20 + RCTR1 <=> 5-L-GLUTAMYL-L-AMINO-ACID + RCTR2 (rxn57476)
Consumed in:
- H2O + RCTR2 <=> Glycine + RCTR3 (rxn59398)